CASZ1: pathway-derived functional interactions
Reactome functional interaction network. Organism: Homo sapiens.

- CASZ1 is acted on by [expression control] JUND, SP1.